Participants:
- L-alanyl-L-cysteine [Ala-Cys zwitterion]: CHEBI:169958; formula C6H12N2O3S, charge 0; SMILES C[C@H]([NH3+])C(=O)N[C@@H](CS)C(=O)[O-]
- H2O [water]: CHEBI:15377; formula H2O, charge 0; SMILES O
- L-cysteine [L-cysteine zwitterion]: CHEBI:35235; formula C3H7NO2S, charge 0; SMILES [NH3+][C@@H](CS)C(=O)[O-]
- L-alanine [L-alanine zwitterion]: CHEBI:57972; formula C3H7NO2, charge 0; SMILES C[C@H]([NH3+])C(=O)[O-]
Reaction SMILES (left to right): C[C@H]([NH3+])C(=O)N[C@@H](CS)C(=O)[O-].[H]O[H]>>[NH3+][C@@H](CS)C(=O)[O-].C[C@H]([NH3+])C(=O)[O-]
Status: approved, chemically balanced.

Enzymes curated in Swiss-Prot (4 proteins, 4 organisms):
- Homo sapiens (Human): CNDP2, Cytosolic non-specific dipeptidase (Q96KP4; physiological direction left-to-right; experimental; PMID:19346245)
- Bos taurus (Bovine): CNDP2, Cytosolic non-specific dipeptidase (Q3ZC84; physiological direction left-to-right; by similarity)
- Mus musculus (Mouse): Cndp2, Cytosolic non-specific dipeptidase (Q9D1A2; physiological direction left-to-right; by similarity)
- Rattus norvegicus (Rat): Cndp2, Cytosolic non-specific dipeptidase (Q6Q0N1; physiological direction left-to-right; by similarity)

Literature: PMID:19346245

These participants make up RHEA:67380: L-alanyl-L-cysteine + H2O = L-cysteine + L-alanine
Specific form of: an L-aminoacyl-L-amino acid + H2O = 2 an L-alpha-amino acid (RHEA:48940)
